hsa-miR-5192
Homo sapiens, miRTarBase

Content: experimentally tested microRNA to target interactions; genes are those of the organism named

Weak evidence from HITS-CLIP, PMID 19536157 (4):
BHLHA15, C10orf105, H2BC26, SLC38A1

Weak evidence from HITS-CLIP, PMID 22927820 (1):
- PKD1 (polycystin 1, transient receptor potential channel interacting)

Weak evidence from HITS-CLIP, PMID 23313552 (4):
- ARID5B (AT-rich interaction domain 5B)
- MXRA7 (matrix remodeling associated 7)
- PHLDA2 (pleckstrin homology like domain family A member 2)
- POPDC1 (popeye domain cAMP effector 1)

Weak evidence from HITS-CLIP, PMID 23824327 (4):
RCBTB1, PKNOX2, UMPS, CD180

Weak evidence from HITS-CLIP, PMID 27418678 (4):
IFFO2, NEUROD1, NKAIN1, SAMD9L

Weak evidence from PAR-CLIP, PMID 20371350 (9):
CSF1 DCUN1D3 IWS1 PEDS1 PEDS1-UBE2V1 PLAGL2 PPFIA4 SLC30A7 UBE2V1

Weak evidence from PAR-CLIP, PMID 21572407 (6):
PLPP3, SUOX, MRPL34, CBY3, MRI1, CCND2

Weak evidence from PAR-CLIP, PMID 22012620 (3):
MDM2 FANCC DSTYK

Weak evidence from PAR-CLIP, PMID 22100165 (4):
- DLAT (dihydrolipoamide S-acetyltransferase)
- OAS2 (2'-5'-oligoadenylate synthetase 2)
- ST6GAL2 (ST6 beta-galactoside alpha-2,6-sialyltransferase 2)
- TMEM50A (transmembrane protein 50A)

Weak evidence from PAR-CLIP, PMID 22291592 (1):
- EDAR (ectodysplasin A receptor)

Weak evidence from PAR-CLIP, PMID 23446348 (11):
- BACH1 (BTB domain and CNC homolog 1)
- CALM3 (calmodulin 3)
- CDC14B (cell division cycle 14B)
- FAM241A (family with sequence similarity 241 member A)
- RAB32 (RAB32, member RAS oncogene family)
- RAB5B (RAB5B, member RAS oncogene family)
- SHISA9 (shisa family member 9)
- SLC25A45 (solute carrier family 25 member 45)
- TIGIT (T cell immunoreceptor with Ig and ITIM domains)
- TRAM2 (translocation associated membrane protein 2)
- VPS26C (VPS26 endosomal protein sorting factor C)

Weak evidence from PAR-CLIP, PMID 23592263 (45):
TMPRSS5, MEX3A, IQSEC2, KLF16, GPR137C, MIEF1, POGK, YWHAE, SOD2, ALDH9A1, ELOVL1, SACK1G, BTBD3, IP6K1, SYT2, CALR, CSNK1E, HNRNPUL1, GDF5-AS1, MRAS, USF3, ZNF69, POTED, FBXO40, TMOD3,
ZFYVE27, AHCYL2, SLC25A28, PPP2R1B, LIX1L, POU2F1, NCBP3, TBC1D13, FAM3C, ZMAT5, HAAO, SHMT2, DNAJC10, CCDC86, MLLT1, HSD11B1L, RECK, MYBL1, BTG2, SPATA2

Weak evidence from PAR-CLIP, PMID 24398324 (5):
ANKRD45, CASP2, CSNK1G1, ZC3H11A, ZNF606

Weak evidence from PAR-CLIP, PMID 26701625 (27):
- SOCS7 (suppressor of cytokine signaling 7)
- CDC37 (cell division cycle 37, HSP90 cochaperone)
- COL18A1 (collagen type XVIII alpha 1 chain)
- RHBDD1 (rhomboid domain containing 1)
- NAB2 (NGFI-A binding protein 2)
- MYH14 (myosin heavy chain 14)
- COL1A1 (collagen type I alpha 1 chain)
- FGFR1 (fibroblast growth factor receptor 1)
- SUPT4H1 (SPT4 homolog, DSIF elongation factor subunit)
- CGN (cingulin)
- PLCD1 (phospholipase C delta 1)
- RALBP1 (ralA binding protein 1)
- FOSL1 (FOS like 1, AP-1 transcription factor subunit)
- PKM (pyruvate kinase M1/2)
- CEBPB (CCAAT enhancer binding protein beta)
- ITM2C (integral membrane protein 2C)
- KRT80 (keratin 80)
- ADGRL1 (adhesion G protein-coupled receptor L1)
- E2F6 (E2F transcription factor 6)
- ZNF251 (zinc finger protein 251)
- PTMA (prothymosin alpha)
- POLE3 (DNA polymerase epsilon 3, accessory subunit)
- CSNK1D (casein kinase 1 delta)
- CBL (Cbl proto-oncogene)
- RBM38 (RNA binding motif protein 38)
- TFAP4 (transcription factor AP-4)
- KDM2A (lysine demethylase 2A)

Weak evidence from PAR-CLIP, PMID 27292025 (6):
ISCU, MRPS21, PDZD4, RFLNB, STX3, ZNF512B
